IL6-AS1 (Homo sapiens): relations recorded in Comparative Toxicogenomics Database

IL6-AS1 is affected by Didecyldimethylammonium [PMID 32763356]; S-(1,2-dichlorovinyl)-L-cysteine [PMID 35811015]; lipopolysaccharide [PMID 35811015]; methylisothiazolinone [PMID 31629900].